Drug group: Quaternary ammonium compound type muscle relaxant
KEGG drug group DG01742

Class
* Musculo-skeletal system agent

Members
* D01215  Alcuronium chloride (JAN/USAN/INN)
* Suxamethonium
* C07546  Succinylcholine
* D00766  Succinylcholine chloride (USP); Suxamethonium chloride (INN)  <US>
* D02275  Suxamethonium chloride hydrate (JP18)  <JP>
* Pancuronium
* C07551  Pancuronium
* D00492  Pancuronium bromide (JP18/USP/INN)
* D02292  Gallamine triethiodide (USP)
* Vecuronium
* C07553  Vecuronium
* D00767  Vecuronium bromide (JAN/USP/INN)  <US>
* Atracurium
* C07548  Atracurium
* D00758  Atracurium besylate (USP); Atracurium besilate (INN)  <US>
* D04435  Hexafluorenium bromide (USAN); Hexafluronium bromide (INN)
* D00764  Pipecuronium bromide (JAN/USAN/INN)
* D00760  Doxacurium chloride (USAN/INN)
* D07273  Fazadinium bromide (INN)
* D00765  Rocuronium bromide (JAN/USP/INN)  <JP/US>
* D00763  Mivacurium chloride (USAN/INN)
* D00759  Cisatracurium besylate (USP); Cisatracurium besilate (INN)  <US>
* D02204  Hexamethonium bromide (JAN/INN)
* D04303  Gantacurium chloride (USAN/INN)
* D05703  Rapacuronium bromide (USAN/INN)
* D08553  Suxethonium chloride (INN)
